Regulated operon: yneK
Organism: Bacillus subtilis 168
Source: DBTBS 4.1

Genes
Genes Synonyms Direction Genome position Function COG ID
yneK yoxJ - 1924993..1925421

x0714-BAC-1  

Operon evidence: Genome analysis; downstream genes are on the opposite strand
Reference: Schiott T, et al. (1997)

Promoters

No Data

Terminator

Terminator sequence Absolute position Position from stop codon Free energy [kcal/mol] Downstream of
AAAAACCTTTCCTGACAAGAGGAAAGGTTTTTTAATTCATTT
     >>>>>>>>      <<<<<<<<
1924967..1924988
5..26
-12.9
yneK
